Possible Homo sapiens genes, matched automatically to the figure's text: LYZ, FTH1, GAPDH, PRSS2, TPI1, PRSS1

Caption: Pathways and protein network. (a) Analysis of enriched KEGG pathways of dysregulated fecal proteins related to breed. The node colors depict the enrichment significance (ranging from red = p-value < 0.05 to dark red = p-value < 0.005 and dark brown = p-value < 0.0005). (b) Interaction analysis of dysregulated fecal proteins. The circles represent the identified proteins; the edges represent protein–protein interactions (blue lines = known interactions from curated databases, pink lines = experimentally determined interactions). LYZ = lysozyme C, spleen isozyme, FTH1 = ferritin heavy chain, GAPDH = glyceraldehyde-3-phosphate dehydrogenase, TPI1 = triosephosphate isomerase, PRSS2 = anionic trypsin, PRSS1 = serine protease 1. Data shown were obtained from pooled samples (n = 13 per group)
Paper: Comparative Analysis of the Fecal Proteome in Two Canine Breeds: Dalmatians and Weimaraners. Matteo Cerquetella, et al. Int J Mol Sci. 2025 Sep;26(17). PMC12428007, F5
Pathway figure: Pathways and protein network
